Operation of the mammalian Hippo pathway in mouse intestinal epithelium and human colon cancer
Mst1 and Mst2 protein kinases restrain intestinal stem cell proliferation and colonic tumorigenesis by inhibition of Yes-associated protein (Yap) overabundance. Dawang Zhou, et al. Proc Natl Acad Sci U S A. 2011 Dec 6;108(49):E1312-E1320. PMC3241824, F1

Operation of the mammalian Hippo pathway in mouse intestinal epithelium and human colon cancer. (A) Normal mouse intestinal epithelium. (B) Absence of Mst1 and Mst2. (C) Inactivation of a single copy of the Yap1 gene in the Mst1/Mst2-deficient epithelium. (D) Inappropriate activation of β-catenin in human colon cancer.

Automatic matches of the figure's words to Homo sapiens gene names (unchecked): MST1, YAP1, CTNNB1
